# (Gal)5 (Glc)1
KEGG glycan G12272

[Properties]
* Mass: 990.9
* Composition: (Gal)5 (Glc)1

[Cross-references]
* CCSD
* GlyTouCan: G44922NG
* JCGGDB: JCGG-STR015919
